Organism: Arthrobacter globiformis

Sub-pathway: betaine from choline
Step 1 of 1: Choline oxidase, gene codA, UniProt Q7X2H8, EC 1.1.3.17
  choline + 2 O2 + H2O = glycine betaine + 2 H2O2 + H(+) [RHEA:11536]
  Cofactors: FAD
  Function: Catalyzes the two-step oxidative conversion of choline to glycine-betaine with betaine aldehyde as an intermediate. Glycine-betaine accumulates to high levels in the cytoplasm of cells to prevent dehydration and plasmolysis in adverse hyperosmotic environments. Accepts either choline or the reaction intermediate betaine-aldehyde as substrate.

Pathway: betaine biosynthesis via choline pathway (amine and polyamine biosynthesis) in Arthrobacter globiformis.
